Glucose (part 9 of 14)
Rattus norvegicus, Comparative Toxicogenomics Database, MeSH D005947

- 4-benzyl-2-methyl-1,2,4-thiadiazolidine-3,5-dione inhibits the reaction [gastrodin inhibits the reaction [[Glucose results in increased detection of oxidative stress] which results in decreased superoxide dismutase activity]], in Myocytes, Cardiac, Cell Line (PMID 33764184)
- 4-benzyl-2-methyl-1,2,4-thiadiazolidine-3,5-dione inhibits the reaction [[Glucose results in increased detection of oxidative stress] which results in decreased abundance of Glutathione], in Myocytes, Cardiac, Cell Line (PMID 33764184)
- gastrodin inhibits the reaction [Glucose results in increased detection of oxidative stress], in Myocytes, Cardiac, Cell Line (PMID 33764184)
- gastrodin inhibits the reaction [[Glucose results in increased detection of oxidative stress] which results in decreased abundance of Glutathione], in Myocytes, Cardiac, Cell Line (PMID 33764184)
- gastrodin inhibits the reaction [[Glucose results in increased detection of oxidative stress] which results in decreased activity of CAT protein], in Myocytes, Cardiac, Cell Line (PMID 33764184)
- gastrodin inhibits the reaction [[Glucose results in increased detection of oxidative stress] which results in decreased superoxide dismutase activity], in Myocytes, Cardiac, Cell Line (PMID 33764184)
- gastrodin inhibits the reaction [[Glucose results in increased detection of oxidative stress] which results in increased abundance of Reactive Oxygen Species], in Myocytes, Cardiac, Cell Line (PMID 33764184)
- Glucose results in increased detection of oxidative stress, in Myocytes, Cardiac, Cell Line (PMID 33764184)
- [Glucose results in increased detection of oxidative stress] which results in decreased abundance of Glutathione, in Myocytes, Cardiac, Cell Line (PMID 33764184)
- [Glucose results in increased detection of oxidative stress] which results in decreased activity of CAT protein, in Myocytes, Cardiac, Cell Line (PMID 33764184)
- [Glucose results in increased detection of oxidative stress] which results in decreased superoxide dismutase activity, in Myocytes, Cardiac, Cell Line (PMID 33764184)
- [Glucose results in increased detection of oxidative stress] which results in increased abundance of Reactive Oxygen Species, in Myocytes, Cardiac, Cell Line (PMID 33764184)
- NFE2L2 protein affects the reaction [gastrodin inhibits the reaction [[Glucose results in increased detection of oxidative stress] which results in decreased abundance of Glutathione]], in Myocytes, Cardiac, Cell Line (PMID 33764184)
- NFE2L2 protein affects the reaction [gastrodin inhibits the reaction [[Glucose results in increased detection of oxidative stress] which results in decreased activity of CAT protein]], in Myocytes, Cardiac, Cell Line (PMID 33764184)
- NFE2L2 protein affects the reaction [gastrodin inhibits the reaction [[Glucose results in increased detection of oxidative stress] which results in decreased superoxide dismutase activity]], in Myocytes, Cardiac, Cell Line (PMID 33764184)
- NFE2L2 protein affects the reaction [gastrodin inhibits the reaction [[Glucose results in increased detection of oxidative stress] which results in increased abundance of Reactive Oxygen Species]], in Myocytes, Cardiac, Cell Line (PMID 33764184)
- Glucose results in increased DNA catabolic process, endonucleolytic, in Kidney, Epithelial Cells, Cell Line (PMID 38444079)
- Lycopene inhibits the reaction [Glucose results in increased DNA catabolic process, endonucleolytic], in Kidney, Epithelial Cells, Cell Line (PMID 38444079)
- notoginsenoside R1 inhibits the reaction [[Oxygen co-treated with [Oxygen deficiency co-treated with Glucose deficiency]] results in increased DNA metabolic process], in Cerebral Cortex, Neurons (PMID 24720662)
- notoginsenoside R1 inhibits the reaction [[[Oxygen co-treated with [Oxygen deficiency co-treated with Glucose deficiency]] results in increased DNA metabolic process] which results in increased abundance of 8-Hydroxy-2'-Deoxyguanosine], in Cerebral Cortex, Neurons (PMID 24720662)
- [Oxygen co-treated with [Oxygen deficiency co-treated with Glucose deficiency]] results in increased DNA metabolic process, in Cerebral Cortex, Neurons (PMID 24720662)
- [[Oxygen co-treated with [Oxygen deficiency co-treated with Glucose deficiency]] results in increased DNA metabolic process] which results in increased abundance of 8-Hydroxy-2'-Deoxyguanosine, in Cerebral Cortex, Neurons (PMID 24720662)
- Amphetamine promotes the reaction [[Oxygen deficiency co-treated with Glucose deficiency] results in increased dopamine secretion], in Brain (PMID 23791835)
- [Oxygen deficiency co-treated with Glucose deficiency] results in increased dopamine secretion, in Brain (PMID 23791835)
- vanoxerine inhibits the reaction [Amphetamine promotes the reaction [[Oxygen deficiency co-treated with Glucose deficiency] results in increased dopamine secretion]], in Brain (PMID 23791835)
- ANG protein promotes the reaction [[Oxygen deficiency co-treated with Glucose deficiency] results in increased endonucleolytic cleavage involved in tRNA processing], in PC12 Cells (PMID 29431851)
- [Oxygen deficiency co-treated with Glucose deficiency] results in increased endonucleolytic cleavage involved in tRNA processing, in PC12 Cells (PMID 29431851)
- [Epinephrine co-treated with Glucose] results in increased fatty acid catabolic process, in Adipose Tissue (PMID 11319642)
- [[Epinephrine co-treated with Glucose] results in increased fatty acid catabolic process] which results in increased secretion of Fatty Acids, Nonesterified, in Adipose Tissue (PMID 11319642)
- Glucose results in decreased fatty acid catabolic process, in Adipose Tissue (PMID 11319642)
- [Glucose results in decreased fatty acid catabolic process] which results in decreased secretion of Fatty Acids, Nonesterified, in Adipose Tissue (PMID 11319642)
- Sodium Glutamate inhibits the reaction [[Epinephrine co-treated with Glucose] results in increased fatty acid catabolic process], in Adipose Tissue (PMID 11319642)
- Sodium Glutamate inhibits the reaction [[[Epinephrine co-treated with Glucose] results in increased fatty acid catabolic process] which results in increased secretion of Fatty Acids, Nonesterified], in Adipose Tissue (PMID 11319642)
- Glucose results in decreased fatty acid oxidation, in Pancreas, Cell Line (PMID 27008626)
- (+)-JQ1 compound inhibits the reaction [Glucose results in decreased fatty acid oxidation], in Pancreas, Cell Line (PMID 27008626)
- Carbenoxolone inhibits the reaction [[Oxygen deficiency co-treated with Glucose deficiency] results in increased gamma-aminobutyric acid metabolic process], in CA1 Region, Hippocampal, Interneurons, GABAergic Neurons (PMID 25966616)
- methyllycaconitine inhibits the reaction [[Oxygen deficiency co-treated with Glucose deficiency] results in increased gamma-aminobutyric acid metabolic process], in CA1 Region, Hippocampal, Interneurons, GABAergic Neurons (PMID 25966616)
- [Oxygen deficiency co-treated with Glucose deficiency] results in increased gamma-aminobutyric acid metabolic process, in CA1 Region, Hippocampal, Interneurons, GABAergic Neurons (PMID 25966616)
- 2-(4-morpholinyl)-8-phenyl-4H-1-benzopyran-4-one inhibits the reaction [3,4-Dihydroxyphenylacetic Acid inhibits the reaction [Glucose results in increased gluconeogenesis]], in Kidney Tubules, Proximal, Cell Line (PMID 29981789)
- 2-(4-morpholinyl)-8-phenyl-4H-1-benzopyran-4-one inhibits the reaction [Catechin inhibits the reaction [Glucose results in increased gluconeogenesis]], in Kidney Tubules, Proximal, Cell Line (PMID 29981789)
- [2-anthramine affects gluconeogenesis] which results in increased abundance of Glucose, in Serum (PMID 31714650)
- 3,4-Dihydroxyphenylacetic Acid inhibits the reaction [Glucose results in increased gluconeogenesis], in Kidney Tubules, Proximal, Cell Line (PMID 29981789)
- [Alanine results in increased gluconeogenesis] which results in increased abundance of Glucose, in Liver (PMID 37217012)
- [Cadmium Chloride affects gluconeogenesis] which results in increased abundance of Glucose, in Serum (PMID 33453195)
- Catechin inhibits the reaction [Glucose results in increased gluconeogenesis], in Kidney Tubules, Proximal, Cell Line (PMID 29981789)
- Clomipramine inhibits the reaction [[Alanine results in increased gluconeogenesis] which results in increased abundance of Glucose], in Liver (PMID 37217012)
- Clomipramine inhibits the reaction [[Fructose results in increased gluconeogenesis] which results in increased abundance of Glucose], in Liver (PMID 37217012)
- Clomipramine inhibits the reaction [[[Lactic Acid co-treated with Pyruvic Acid co-treated with Palmitic Acid] results in increased gluconeogenesis] which results in increased abundance of Glucose], in Liver (PMID 37217012)
- Clomipramine inhibits the reaction [[[Lactic Acid co-treated with Pyruvic Acid] results in increased gluconeogenesis] which results in increased abundance of Glucose], in Liver (PMID 37217012)
- Dietary Fats inhibits the reaction [Glucose results in decreased gluconeogenesis], in Plasma (PMID 29374061)
- dorsomorphin inhibits the reaction [3,4-Dihydroxyphenylacetic Acid inhibits the reaction [Glucose results in increased gluconeogenesis]], in Kidney Tubules, Proximal, Cell Line (PMID 29981789)
- dorsomorphin inhibits the reaction [Catechin inhibits the reaction [Glucose results in increased gluconeogenesis]], in Kidney Tubules, Proximal, Cell Line (PMID 29981789)
- [Fructose results in increased gluconeogenesis] which results in increased abundance of Glucose, in Liver (PMID 37217012)
- Glucose results in decreased gluconeogenesis, in Plasma (PMID 29374061)
- Glucose results in increased gluconeogenesis, in Kidney Tubules, Proximal, Cell Line (PMID 29981789)
- [[Lactic Acid co-treated with Pyruvic Acid co-treated with Palmitic Acid] results in increased gluconeogenesis] which results in increased abundance of Glucose, in Liver (PMID 37217012)
- [[Lactic Acid co-treated with Pyruvic Acid] results in increased gluconeogenesis] which results in increased abundance of Glucose, in Liver (PMID 37217012)
- LDHA protein affects the reaction [Glucose results in decreased gluconeogenesis], in Plasma (PMID 29374061)
- LDHA protein affects the reaction [LEP protein inhibits the reaction [Dietary Fats inhibits the reaction [Glucose results in decreased gluconeogenesis]]], in Plasma (PMID 29374061)
- LEP protein inhibits the reaction [Dietary Fats inhibits the reaction [Glucose results in decreased gluconeogenesis]], in Plasma (PMID 29374061)
- Oxamic Acid inhibits the reaction [LEP protein inhibits the reaction [Dietary Fats inhibits the reaction [Glucose results in decreased gluconeogenesis]]], in Plasma (PMID 29374061)
- [Sodium Glutamate results in decreased gluconeogenesis] which results in decreased abundance of Glucose, in Plasma (PMID 11319642)
- [Streptozocin results in increased gluconeogenesis] which results in increased abundance of Glucose, in Sciatic Nerve (PMID 15298348)
- 4-hydroxy-3-(4-(2-hydroxyphenyl)phenyl)-6-oxo-7H-thieno(2,3-b)pyridine-5-carbonitrile promotes the reaction [[Glucose co-treated with S 4048] results in increased glucose 6-phosphate metabolic process], in Liver, Hepatocytes, Cells, Cultured (PMID 31974165)
- 4-hydroxy-3-(4-(2-hydroxyphenyl)phenyl)-6-oxo-7H-thieno(2,3-b)pyridine-5-carbonitrile promotes the reaction [[[Glucose co-treated with S 4048] results in increased glucose 6-phosphate metabolic process] which results in increased abundance of Glucose-6-Phosphate], in Liver, Hepatocytes, Cells, Cultured (PMID 31974165)
- 4-hydroxy-3-(4-(2-hydroxyphenyl)phenyl)-6-oxo-7H-thieno(2,3-b)pyridine-5-carbonitrile promotes the reaction [Glucose results in increased glucose 6-phosphate metabolic process], in Liver, Hepatocytes, Cells, Cultured (PMID 31974165)
- 4-hydroxy-3-(4-(2-hydroxyphenyl)phenyl)-6-oxo-7H-thieno(2,3-b)pyridine-5-carbonitrile promotes the reaction [[Glucose results in increased glucose 6-phosphate metabolic process] which results in increased abundance of Glucose-6-Phosphate], in Liver, Hepatocytes, Cells, Cultured (PMID 31974165)
- Adenosine Monophosphate analog inhibits the reaction [[Glucose co-treated with S 4048] results in increased glucose 6-phosphate metabolic process], in Liver, Hepatocytes, Cells, Cultured (PMID 31974165)
- Adenosine Monophosphate analog inhibits the reaction [[[Glucose co-treated with S 4048] results in increased glucose 6-phosphate metabolic process] which results in increased abundance of Glucose-6-Phosphate], in Liver, Hepatocytes, Cells, Cultured (PMID 31974165)
- Adenosine Monophosphate analog inhibits the reaction [Glucose results in increased glucose 6-phosphate metabolic process], in Liver, Hepatocytes, Cells, Cultured (PMID 31974165)
- Adenosine Monophosphate analog inhibits the reaction [[Glucose results in increased glucose 6-phosphate metabolic process] which results in increased abundance of Glucose-6-Phosphate], in Liver, Hepatocytes, Cells, Cultured (PMID 31974165)
- Berberine inhibits the reaction [[Glucose co-treated with S 4048] results in increased glucose 6-phosphate metabolic process], in Liver, Hepatocytes, Cells, Cultured (PMID 31974165)
- Berberine inhibits the reaction [[[Glucose co-treated with S 4048] results in increased glucose 6-phosphate metabolic process] which results in increased abundance of Glucose-6-Phosphate], in Liver, Hepatocytes, Cells, Cultured (PMID 31974165)
- Dinitrophenols inhibits the reaction [[Glucose co-treated with S 4048] results in increased glucose 6-phosphate metabolic process], in Liver, Hepatocytes, Cells, Cultured (PMID 31974165)
- Dinitrophenols inhibits the reaction [[[Glucose co-treated with S 4048] results in increased glucose 6-phosphate metabolic process] which results in increased abundance of Glucose-6-Phosphate], in Liver, Hepatocytes, Cells, Cultured (PMID 31974165)
- [Glucose co-treated with S 4048] affects glucose 6-phosphate metabolic process, in Liver, Hepatocytes, Cells, Cultured (PMID 31974165)
- [[Glucose co-treated with S 4048] affects glucose 6-phosphate metabolic process] which results in increased abundance of Glucose-6-Phosphate, in Liver, Hepatocytes, Cells, Cultured (PMID 31974165)
- Glucose results in increased glucose 6-phosphate metabolic process, in Liver, Hepatocytes, Cells, Cultured (PMID 31974165)
- [Glucose results in increased glucose 6-phosphate metabolic process] which results in increased abundance of Glucose-6-Phosphate, in Liver, Hepatocytes, Cells, Cultured (PMID 31974165)
- Metformin inhibits the reaction [[Glucose co-treated with S 4048] results in increased glucose 6-phosphate metabolic process], in Liver, Hepatocytes, Cells, Cultured (PMID 31974165)
- Metformin inhibits the reaction [[[Glucose co-treated with S 4048] results in increased glucose 6-phosphate metabolic process] which results in increased abundance of Glucose-6-Phosphate], in Liver, Hepatocytes, Cells, Cultured (PMID 31974165)
- Metformin inhibits the reaction [Glucose results in increased glucose 6-phosphate metabolic process], in Liver, Hepatocytes, Cells, Cultured (PMID 31974165)
- Metformin inhibits the reaction [[Glucose results in increased glucose 6-phosphate metabolic process] which results in increased abundance of Glucose-6-Phosphate], in Liver, Hepatocytes, Cells, Cultured (PMID 31974165)
- Rotenone inhibits the reaction [[Glucose co-treated with S 4048] results in increased glucose 6-phosphate metabolic process], in Liver, Hepatocytes, Cells, Cultured (PMID 31974165)
- Rotenone inhibits the reaction [[[Glucose co-treated with S 4048] results in increased glucose 6-phosphate metabolic process] which results in increased abundance of Glucose-6-Phosphate], in Liver, Hepatocytes, Cells, Cultured (PMID 31974165)
- [Diethylhexyl Phthalate results in decreased glucose catabolic process] which results in decreased oxidation of Glucose, in Liver (PMID 30597186)
- 6-chloro-2,3,4,9-tetrahydro-1H-carbazole-1-carboxamide inhibits the reaction [Resveratrol inhibits the reaction [[Dietary Fats results in decreased glucose homeostasis] which results in increased chemical synthesis of Glucose]], in Duodenum (PMID 25849131)
- [Acrylamide results in decreased glucose homeostasis] which results in increased abundance of Glucose, in Plasma (PMID 29913234)
- adenosine-3',5'-cyclic phosphorothioate inhibits the reaction [Resveratrol inhibits the reaction [[Dietary Fats results in decreased glucose homeostasis] which results in increased chemical synthesis of Glucose]], in Duodenum (PMID 25849131)
- [Alloxan affects glucose homeostasis] which results in increased abundance of Glucose, in Blood (PMID 36297317)
- [[Alloxan co-treated with Niacinamide] affects glucose homeostasis] which results in increased abundance of Glucose, in Blood (PMID 26429928)
- [[ammonium 2,3,3,3-tetrafluoro-2-(heptafluoropropoxy)-propanoate affects regulation of glucose metabolic process] which affects glucose homeostasis] which affects the abundance of Glucose, in Liver (PMID 33126064)
- [[bentazone co-treated with Dicamba] results in decreased glucose homeostasis] which results in increased abundance of Glucose, in Serum (PMID 25863332)
- [Diazinon affects glucose homeostasis] which results in increased abundance of Glucose, in Serum (PMID 35403302)
- [Dicamba results in decreased glucose homeostasis] which results in decreased abundance of Glucose, in Serum (PMID 25863332)
- [Dietary Fats affects glucose homeostasis] which results in increased abundance of Glucose, in Serum (PMID 36412511)
- [Dietary Fats results in decreased glucose homeostasis] which results in increased chemical synthesis of Glucose, in Liver (PMID 25849131)
- [Diethylhexyl Phthalate affects glucose homeostasis] which results in increased abundance of Glucose, in Blood (PMID 30565266)
- Dizocilpine Maleate inhibits the reaction [Resveratrol inhibits the reaction [[Dietary Fats results in decreased glucose homeostasis] which results in increased chemical synthesis of Glucose]], in Solitary Nucleus (PMID 25849131)
- dorsomorphin inhibits the reaction [Resveratrol inhibits the reaction [[Dietary Fats results in decreased glucose homeostasis] which results in increased chemical synthesis of Glucose]], in Duodenum (PMID 25849131)
- [[efavirenz co-treated with Lamivudine co-treated with Tenofovir] affects glucose homeostasis] which results in increased abundance of Glucose, in Blood (PMID 36309141)
- Glyburide inhibits the reaction [[Alloxan affects glucose homeostasis] which results in increased abundance of Glucose], in Blood (PMID 36297317)
- higenamine inhibits the reaction [[Alloxan affects glucose homeostasis] which results in increased abundance of Glucose], in Blood (PMID 36297317)
- INS1 protein inhibits the reaction [[Dietary Fats results in decreased glucose homeostasis] which results in increased chemical synthesis of Glucose], in Hypothalamus (PMID 25849131)
- nuciferine inhibits the reaction [[Alloxan affects glucose homeostasis] which results in increased abundance of Glucose], in Blood (PMID 36297317)
- [Propylthiouracil affects glucose homeostasis] which results in increased abundance of Glucose, in Serum (PMID 34234489)
- Resveratrol inhibits the reaction [[[Dietary Fats co-treated with Niacinamide co-treated with Streptozocin] results in decreased glucose homeostasis] which results in increased chemical synthesis of Glucose], in Duodenum (PMID 25849131)
- Resveratrol inhibits the reaction [[Dietary Fats results in decreased glucose homeostasis] which results in increased chemical synthesis of Glucose], in Duodenum (PMID 25849131)
- [Resveratrol results in increased glucose homeostasis] which results in decreased chemical synthesis of Glucose, in Liver (PMID 25849131)
- S961 peptide inhibits the reaction [INS1 protein inhibits the reaction [[Dietary Fats results in decreased glucose homeostasis] which results in increased chemical synthesis of Glucose]], in Hypothalamus (PMID 25849131)
- S961 peptide inhibits the reaction [Resveratrol inhibits the reaction [[Dietary Fats results in decreased glucose homeostasis] which results in increased chemical synthesis of Glucose]], in Hypothalamus (PMID 25849131)
- SIRT1 protein inhibits the reaction [[Dietary Fats results in decreased glucose homeostasis] which results in increased chemical synthesis of Glucose], in Liver (PMID 25849131)
- SIRT1 protein promotes the reaction [Resveratrol inhibits the reaction [[Dietary Fats results in decreased glucose homeostasis] which results in increased chemical synthesis of Glucose]], in Duodenum (PMID 25849131)
- SRT1720 inhibits the reaction [[Dietary Fats results in decreased glucose homeostasis] which results in increased chemical synthesis of Glucose], in Duodenum (PMID 25849131)
- [Streptozocin affects glucose homeostasis] which results in increased abundance of Glucose, in Blood (PMID 27609014)
- [[Streptozocin co-treated with Niacinamide co-treated with Dietary Fats] results in decreased glucose homeostasis] which results in increased chemical synthesis of Glucose, in Liver (PMID 25849131)
- Tetracaine inhibits the reaction [Resveratrol inhibits the reaction [[Dietary Fats results in decreased glucose homeostasis] which results in increased chemical synthesis of Glucose]], in Duodenum (PMID 25849131)
- thymoquinone inhibits the reaction [[Propylthiouracil affects glucose homeostasis] which results in increased abundance of Glucose], in Serum (PMID 34234489)
- [Zinc affects glucose homeostasis] which results in decreased abundance of Glucose, in Blood (PMID 36309141)
- Zinc inhibits the reaction [[[efavirenz co-treated with Lamivudine co-treated with Tenofovir] affects glucose homeostasis] which results in increased abundance of Glucose], in Blood (PMID 36309141)
- Zinc inhibits the reaction [[Streptozocin affects glucose homeostasis] which results in increased abundance of Glucose], in Blood (PMID 27609014)
- [Apigenin affects glucose import] which results in decreased import of Glucose, in Mesangial Cells, Cell Line (PMID 35151640)
- [bicalutamide affects glucose import] which results in decreased import of Glucose, in Mesangial Cells, Cell Line (PMID 35151640)
- [Doxorubicin affects glucose import] which results in decreased uptake of Glucose, in Myocytes, Cardiac, Cell Line, Transformed (PMID 36805482)
- HK2 protein affects the reaction [KLF5 protein affects the reaction [qiangxin inhibits the reaction [[Doxorubicin affects glucose import] which results in decreased uptake of Glucose]]], in Myocytes, Cardiac, Cell Line, Transformed (PMID 36805482)
- KLF5 protein affects the reaction [qiangxin inhibits the reaction [[Doxorubicin affects glucose import] which results in decreased uptake of Glucose]], in Myocytes, Cardiac, Cell Line, Transformed (PMID 36805482)
- N-(2-(4-bromocinnamylamino)ethyl)-5-isoquinolinesulfonamide inhibits the reaction [[Oxygen co-treated with Glucose deficiency co-treated with 2-(4-methoxyphenyl)ethyl-2-acetamido-2-deoxyglucopyranoside] results in increased glucose import], in Hippocampus, Neurons, Cells, Cultured (PMID 24726522)
- [Oxygen co-treated with Glucose deficiency co-treated with 2-(4-methoxyphenyl)ethyl-2-acetamido-2-deoxyglucopyranoside] results in increased glucose import, in Hippocampus, Neurons, Cells, Cultured (PMID 24726522)
- [Palmitates affects glucose import] which results in decreased uptake of Glucose, in Hepatocytes, Cell Line (PMID 36627075)
- qiangxin inhibits the reaction [[Doxorubicin affects glucose import] which results in decreased uptake of Glucose], in Myocytes, Cardiac, Cell Line, Transformed (PMID 36805482)
- xanthosine inhibits the reaction [[Palmitates affects glucose import] which results in decreased uptake of Glucose], in Hepatocytes, Cell Line (PMID 36627075)
- 1,2-bis(2-aminophenoxy)ethane N,N,N',N'-tetraacetic acid acetoxymethyl ester inhibits the reaction [[[Chloroquine affects the localization of SLC2A4 protein] which results in increased glucose import across plasma membrane] which results in increased uptake of Glucose], in Muscle Cells, Cell Line (PMID 27160165)
- [[Chloroquine affects the localization of SLC2A4 protein] which results in increased glucose import across plasma membrane] which results in increased uptake of Glucose, in Muscle Cells, Cell Line (PMID 27160165)
- [[[Chloroquine results in increased abundance of Calcium] which affects the localization of SLC2A4 protein] which results in increased glucose import across plasma membrane] which results in increased uptake of Glucose, in Muscle Cells, Cell Line (PMID 27160165)
- Glucose results in increased glucose import across plasma membrane, in Mesangial Cells, Cells, Cultured (PMID 22561310)
- Sirolimus inhibits the reaction [Glucose results in increased glucose import across plasma membrane], in Mesangial Cells, Cells, Cultured (PMID 22561310)
- gingerenone A promotes the reaction [[INS protein results in increased glucose import in response to insulin stimulus] which results in increased uptake of Glucose], in Myoblasts, Cell Line (PMID 30296358)
- [[2-cyano-N-((ethylamino)carbonyl)-2-(methoxyimino)acetamide co-treated with mancozeb] affects glucose metabolic process] which results in decreased abundance of Glucose, in Serum (PMID 37009748)
- 4-(2-methylthiophenyl)-N-(1,2,3,4-tetrahydronaphthalen-1-yl)-1-piperazinehexanamide inhibits the reaction [Dietary Fats promotes the reaction [[Isoproterenol affects glucose metabolic process] which results in increased abundance of Glucose]], in Serum (PMID 32329363)
- [[4-(3-(2-propyl-3-hydroxy-4-acetyl)phenoxy)propyloxyphenoxy acetic acid co-treated with Dietary Fats] affects glucose metabolic process] which results in increased abundance of Glucose, in Serum (PMID 17418807)
- 4-hydroxy-3-(4-(2-hydroxyphenyl)phenyl)-6-oxo-7H-thieno(2,3-b)pyridine-5-carbonitrile promotes the reaction [[[Dihydroxyacetone co-treated with S 4048] results in increased glucose metabolic process] which results in increased abundance of Glucose], in Liver, Hepatocytes, Cells, Cultured (PMID 31974165)
- [5-hydroxypyrazinoic acid affects glucose metabolic process] which results in increased abundance of Glucose, in Serum (PMID 28425350)
- Adenosine Monophosphate analog promotes the reaction [[[Dihydroxyacetone co-treated with S 4048] results in increased glucose metabolic process] which results in increased abundance of Glucose], in Liver, Hepatocytes, Cells, Cultured (PMID 31974165)
- [Aflatoxin B1 affects glucose metabolic process] which results in decreased abundance of Glucose, in Blood (PMID 35608386)
- [[Air Pollutants results in increased abundance of [Particulate Matter co-treated with Ozone]] which affects glucose metabolic process] which results in increased abundance of Glucose, in Serum (PMID 36423397)
- [Amiodarone affects glucose metabolic process] which results in increased abundance of Glucose, in Liver (PMID 32084307)
- [Amiodarone affects glucose metabolic process] which results in increased abundance of Glucose, in Serum (PMID 32084307)
- [ammonium 2,3,3,3-tetrafluoro-2-(heptafluoropropoxy)-propanoate affects glucose metabolic process] which results in increased abundance of Glucose, in Liver (PMID 38583503)
- [ammonium 2,3,3,3-tetrafluoro-2-(heptafluoropropoxy)-propanoate affects glucose metabolic process] which results in increased abundance of Glucose, in Serum (PMID 38583503)
- asiatic acid inhibits the reaction [[Streptozocin affects glucose metabolic process] which results in increased abundance of Glucose], in Plasma (PMID 26286522)
- Atorvastatin inhibits the reaction [Dietary Fats promotes the reaction [[Isoproterenol affects glucose metabolic process] which results in increased abundance of Glucose]], in Serum (PMID 32329363)
- [Atrazine affects glucose metabolic process] which results in increased abundance of Glucose, in Serum (PMID 34600026)
- [bisphenol A affects glucose metabolic process] which results in increased abundance of Glucose, in Serum (PMID 35504408)
- [[bisphenol A diglycidyl ether co-treated with Methylprednisolone] affects glucose metabolic process] which results in increased abundance of Glucose, in Serum (PMID 37659742)
- [[Cadmium Chloride results in increased abundance of Cadmium] which affects glucose metabolic process] which results in increased abundance of Glucose, in Serum (PMID 33280922)
- [Chlorpyrifos affects glucose metabolic process] which results in increased abundance of Glucose, in Serum (PMID 39419344)
- [[Chlorpyrifos co-treated with Dimethoate] affects glucose metabolic process] which results in increased abundance of Glucose, in Serum (PMID 39419344)
- [Clay affects glucose metabolic process] which results in decreased abundance of Glucose, in Liver (PMID 34517062)
- [cyanoginosin LR affects glucose metabolic process] which results in decreased abundance of Glucose, in Plasma (PMID 34740672)
- dapagliflozin inhibits the reaction [[[Dietary Fats co-treated with Streptozocin] affects glucose metabolic process] which results in increased abundance of Glucose], in Blood (PMID 34391751)
- [Dibutyl Phthalate affects glucose metabolic process] which results in increased abundance of Glucose, in Blood (PMID 39631539)
- [Dietary Fats affects glucose metabolic process] which results in increased abundance of Glucose, in Serum (PMID 17418807, 32329363)
- [[Dietary Fats co-treated with Streptozocin] affects glucose metabolic process] which results in increased abundance of Glucose, in Blood (PMID 34391751)
- Dietary Fats promotes the reaction [[Isoproterenol affects glucose metabolic process] which results in increased abundance of Glucose], in Serum (PMID 32329363)
- [[Dihydroxyacetone co-treated with S 4048] results in increased glucose metabolic process] which results in increased abundance of Glucose, in Liver, Hepatocytes, Cells, Cultured (PMID 31974165)
